# CNOT6L (CCR4-NOT transcription complex subunit 6 like)

Organism: Homo sapiens
Source: CollecTRI2
Regulator class: candidate transcription cofactor
Content: signed links from curated resources and from text mining of abstracts (ExTRI2); counts in brackets are statements of an increase or a decrease

Activated targets (1):
- PTEN (phosphatase and tensin homolog): ExTRI2; PMID 33073769

Repressed targets (5):
- CDKN1B (cyclin dependent kinase inhibitor 1B): ExTRI2 (0 up, 3 down); PMID 17452450
- CXCL8 (C-X-C motif chemokine ligand 8): ExTRI2; PMID 26608607
- DCTN6 (dynactin subunit 6): ExTRI2 (0 up, 2 down); PMID 17452450
- FGF21 (fibroblast growth factor 21): ExTRI2 (0 up, 3 down); PMID 35385705, 30926667
- GDF15 (growth differentiation factor 15): ExTRI2 (0 up, 2 down); PMID 35385705

Targets with no sign in the literature, given a negative sign by the database's default rules (2):
- IGFBP5 (insulin like growth factor binding protein 5): ExTRI2; PMID 21233283
- ZEB1 (zinc finger E-box binding homeobox 1): ExTRI2; PMID 23591815
